SynGO synapse annotation of Sez6l
GO-CAM causal activity model. Organism: Mus musculus.
Rationale: Figure 4B: OLFM1 pulldowns yield AMPARs and SE6L1 (SEZ6L) as strong interactors. Figure S10: Confocal fluorescence imaging showed SE6L1 localized to postsynaptic membranes in the hippocampal CA1 region by virtue of partial co-localization with the mostly spine-restricted Nrn1 (SE6L1 was homogenously distributed along the dendrite).. Experimental description: the hippocampal CA1 pyramidal cells used for confocal were obtained from mice. Intact tissue was used for confocal imaging. M&M; "Staining After fixation, slices were incubated overnight at 4°C in a 0.1 M PB buffer containing 0.1% Triton X-100 and 6% normal goat serum or normal donkey serum with antibodies." antibody; sheep anti-SEZ6L (R&D System AF-4804)

Annotated activities:
1. activity of Sez6l [confocal microscopy, immunodetection assay: PMID 37591201]
   occurs in: postsynaptic membrane (part of glutamatergic synapse (part of hippocampal formation)) [PMID 37591201]

Gene products: Sez6l